MNXR166246: plasmanylethanolamine desaturase

Reaction: 2 Fe(II)-[cytochrome b5] (MNXM1090125) + a 1-(1,2-saturated alkyl)-2-acyl-sn-glycero-3-phosphoethanolamine (MNXM163078) + O2 (MNXM735438) = 2 Fe(III)-[cytochrome b5] (MNXM1090126) + a 1-O-(1Z-alkenyl)-2-acyl-sn-glycero-3-phosphoethanolamine (MNXM1516) + 2 H2O (WATER)
Not balanced or not checked.
Compounds:
- Fe(II)-[cytochrome b5] (MNXM1090125; rheaG:10438)
- a 1-(1,2-saturated alkyl)-2-acyl-sn-glycero-3-phosphoethanolamine (MNXM163078; chebi:75028), C8H16NO7P*2, charge 0, SMILES [*]CCOC[C@H](COP(=O)([O-])OCC[NH3+])OC([*])=O
- O2 (MNXM735438; chebi:15379), O2, charge 0, SMILES O=O
- Fe(III)-[cytochrome b5] (MNXM1090126; rheaG:10439)
- a 1-O-(1Z-alkenyl)-2-acyl-sn-glycero-3-phosphoethanolamine (MNXM1516; chebi:77290), C8H14NO7P*2, charge 0, SMILES [*]/C=C\OC[C@H](COP(=O)([O-])OCC[NH3+])OC([*])=O
- H2O (WATER; mnx:WATER), H2O, charge 0, SMILES [H]O[H]
EC numbers: 1.14.19.77 (plasmanylethanolamine desaturase)

The same reaction in each source database:
- Rhea 22956: a 1-(1,2-saturated alkyl)-2-acyl-sn-glycero-3-phosphoethanolamine + 2 Fe(II)-[cytochrome b5] + O2 + 2 H(+) = a 1-O-(1Z-alkenyl)-2-acyl-sn-glycero-3-phosphoethanolamine + 2 Fe(III)-[cytochrome b5] + 2 H2O
